# [125I]orexin A (human, mouse, rat)
Type: peptide

Targets:
OX1 receptor [HCRTR1] (human; Useful working concentration sub nM–low nM.; PMID 9491897, 26582739, 25132134)
OX2 receptor [HCRTR2] (human; Useful working concentration sub nM–low nM.; PMID 9491897, 26582739, 25132134)